Members of one enzyme class:

- pteridine oxidase. 2-amino-4-hydroxypteridine + O2 = 2-amino-4,7-dihydroxypteridine + chemical entity
- xanthine oxidase. xanthine + O2 + H2O = urate + H2O2
- 6-hydroxynicotinate dehydrogenase. 6-hydroxynicotinate + O2 + H2O = 2,6-dihydroxynicotinate + H2O2
- juglone 3-hydroxylase. 2 juglone + O2 = 2 3,5-dihydroxy-1,4-naphthoquinone + 2 H(+)
- 4-oxocyclohexanecarboxylate 2-dehydrogenase. 4-oxocyclohexane-1-carboxylate + O2 = 4-oxocyclohex-2-ene-1-carboxylate + H2O2

These make up enzyme class EC 1.17.3.-: Oxidoreductases > Acting on CH or CH2 groups > With oxygen as acceptor.
